Text mining of the figure suggests these Homo sapiens genes: IDH1, ICE2

Caption: Alteration of IDH metabolic pathway in oncogenesis. IDH1 catalyzes oxidative decarboxylation of isocitrate to α‐ketoglutarate as part of normal mitochondrial oxidative phosphorylation. One molecule of NADP+ is reduced to NADPH in the process. Mutant IDH1 performs this same conversion to a lesser degree, but also catalyzes conversion of α‐KG to 2‐HG, an oncometabolite. 2‐HG inhibition of α‐KG‐dependent reactions leads to increased DNA and histone methylation by inhibition of histone demethylases and impaired cell differentiation.Abbreviations: 2‐HG, 2‐hydroxyglutarate; α‐KG, α‐ketoglutarate; IDH, isocitrate dehydrogenase; mIDH, mutated isocitrate dehydrogenase.
Paper: A Case of Metastatic Biliary Tract Cancer Diagnosed Through Identification of an IDH1 Mutation. Suneel Deepak Kamath, et al. Oncologist. 2019 Feb;24(2):151-156. PMC6369936, F3
Pathway figure: Alteration of IDH metabolic pathway in oncogenesis
